O-demethyltramadol
Rattus norvegicus, Comparative Toxicogenomics Database, MeSH C080580

Effects on cell and tissue processes:
- [Diazepam affects xenobiotic catabolic process] which results in increased abundance of O-demethyltramadol, in Plasma (PMID 27641627)
